ADP-L-glycero-beta-D-manno-heptose biosynthesis in Cupriavidus pinatubonensis (strain JMP 134 / LMG 1197) (Cupriavidus necator (strain JMP 134))

Class: Nucleotide-sugar biosynthesis

Sub-pathway: ADP-L-glycero-beta-D-manno-heptose from D-glycero-beta-D-manno-heptose 7-phosphate
Step 4 of 4: ADP-L-glycero-D-manno-heptose-6-epimerase, gene hldD (Reut_A2563), UniProt Q46Y59, EC 5.1.3.20
  ADP-D-glycero-beta-D-manno-heptose = ADP-L-glycero-beta-D-manno-heptose [RHEA:17577]
  Cofactors: NADP(+)
  Evidence for the pathway: by sequence model
